Category: Lysosome
Organism: Homo sapiens
Source: UniProt keyword, keyword

Members (431):
- ABCA2, ABCA3, ABCA5, ABCB6, ABCB9, ABCD1, ABCD4, ABHD6, ACP2, ACP3, ACP5, ADA, AGA, AKR1B10, ANK2, ANK3, ANKRD27, AP5M1, AP5S1, ARL8A, ARL8B, ARRDC3, ARSA, ARSB, ARSD, ARSG, ARSK, ASAH1, ATG16L1, ATP10B, ATP13A2, ATP6AP2, ATP6V0D1, ATP6V1A, ATRAID, ATXN3, BACE1, BLOC1S1, BLOC1S2, BORCS5, BORCS6, BORCS7, BORCS8, BRI3, C9orf72, CALR, CCZ1, CCZ1B, CD164, CD1B
- CD1C, CD1D, CD1E, CD63, CD68, CD74, CDIP1, CHID1, CHIT1, CLCN3, CLCN4, CLCN7, CLEC10A, CLEC16A, CLN3, CLN5, CPQ, CRYAB, CTBS, CTNS, CTSA, CTSB, CTSC, CTSD, CTSF, CTSG, CTSH, CTSK, CTSL, CTSO, CTSS, CTSV, CTSZ, CUBN, CXCR4, CYB561A3, DEPDC5, DEPTOR, DNASE2, DNASE2B, DOC2A, DPP7, DRAM1, DRAM2, DTX3L, ELAPOR1, ENTPD4, EPDR1, EPG5, EVA1A
- FASLG, FCMR, FFAR4, FLCN, FNBP1, FNIP1, FNIP2, FTH1, FTL, FUCA1, FUT10, FYCO1, GAA, GALC, GALNS, GBA1, GGH, GIMAP5, GLA, GLB1, GLMP, GM2A, GNS, GPR137, GPR137B, GPR137C, GPR143, GPR155, GRIN2B, GRN, GUSB, GZMB, GZMH, HAP1, HAS2, HCK, HEXA, HEXB, HGSNAT, HLA-DMA, HLA-DMB, HLA-DOA, HLA-DOB, HLA-DPA1, HLA-DPB1, HLA-DQA1, HLA-DQA2, HLA-DQB1, HLA-DQB2, HLA-DRA
- HLA-DRB1, HLA-DRB3, HLA-DRB4, HLA-DRB5, HLA-F, HPS6, HPSE, HSPA8, HYAL1, IDS, IDUA, IFI30, IFITM1, IFITM2, IFITM3, IFNAR1, IL1B, IL4I1, INSR, IRGM, IRGQ, ITFG2, ITM2C, KCMF1, KCNK6, KICS2, KIF5B, KLC2, KLHL22, KPTN, KXD1, LAMP1, LAMP2, LAMP3, LAMTOR1, LAMTOR2, LAMTOR4, LAMTOR5, LAPTM4B, LAPTM5, LDLR, LGMN, LIPA, LITAF, LMBRD1, LRBA, LRRC8A, LRRC8E, LRRK2, M6PR
- MAN2B1, MANBA, MAPKAP1, MARCHF1, MARCHF2, MARCHF8, MARCHF9, MCOLN1, MCOLN2, MCOLN3, MCRS1, MEAK7, MFSD1, MFSD12, MFSD8, MINAR2, MIOS, MITF, MLST8, MMD, MPO, MREG, MROH1, MTOR, NAAA, NAGA, NAGLU, NBR1, NCOA4, NEU1, NEU3, NEU4, NKG7, NPC1, NPC2, NPRL2, NPRL3, NSG1, NSG2, OCRL, OSTM1, P2RX4, PCSK9, PCYOX1, PDE1C, PDGFRB, PGAP6, PIP4K2A, PIP4P1, PIP4P2
- PLA2G10, PLA2G15, PLA2G4E, PLAAT3, PLBD1, PLBD2, PLD3, PLD4, PLEKHF1, PLEKHM1, PLEKHM2, PPT1, PPT2, PRCP, PRDX6, PRF1, PRMT1, PSAP, RAB10, RAB12, RAB27A, RAB30, RAB39A, RAB39B, RAB3A, RAB7A, RAB7B, RAB8A, RAP2A, RB1CC1, RHEB, RICTOR, RILP, RMC1, RNASE2, RNASE6, RNASET2, RNF13, RNF152, RNF167, RNF183, RPTOR, RRAGA, RRAGB, RRAGC, RRAGD, RUBCN, RUFY3, RUFY4, SAR1A
- SAR1B, SCARB2, SEC13, SEH1L, SERPINB1, SGSH, SHKBP1, SIAE, SIDT2, SLC11A1, SLC11A2, SLC12A9, SLC15A3, SLC15A4, SLC17A5, SLC17A9, SLC26A11, SLC29A3, SLC2A6, SLC30A2, SLC30A3, SLC30A4, SLC31A2, SLC35F6, SLC36A1, SLC36A4, SLC37A3, SLC38A7, SLC38A9, SLC39A14, SLC39A8, SLC3A2, SLC46A3, SLC48A1, SLC49A4, SLC66A1, SLC7A14, SLC7A5, SLCO2A1, SMPD1, SNAPIN, SNX14, SNX16, SORT1, SPAAR, SPAG9, SPHK2, SPNS1, SPPL2A, SPPL2B
- SQSTM1, SRGN, STX17, SULT1C2, SVIP, SYT11, SYT7, SZT2, TAB2, TASL, TBC1D7, TECPR1, TFE3, TFEB, TIAL1, TLR7, TLR9, TM4SF19, TM4SF5, TM6SF1, TM9SF1, TMBIM1, TMEM106B, TMEM150C, TMEM163, TMEM175, TMEM192, TMEM203, TMEM25, TMEM45B, TMEM59, TMEM63A, TMEM63B, TMEM74, TMEM79, TMEM9, TMEM9B, TNFAIP3, TNFAIP8L2, TPCN1, TPCN2, TPP1, TRAF3IP3, TRIM17, TRIM23, TRIM29, TRIP10, TRPM2, TRPV3, TSC1
- TSC2, TSPAN1, UBE2A, UBXN6, UNC13D, UNC93B1, UVRAG, VAMP7, VAMP8, VMA22, VOPP1, VPS11, VPS13A, VPS13B, VPS13C, VPS16, VPS18, VPS33A, VPS33B, VPS39, VPS41, VTI1B, WDR24, WDR45B, WDR48, WDR59, WDR81, WDR83, WWOX, ZNRF1, ZNRF2